Procaine
Mus musculus, Comparative Toxicogenomics Database, MeSH D011343

Procaine results in increased secretion of protein:
- Calca (PMID 18172555)

Interactions in context:
- Procaine inhibits the reaction [Paraoxon results in increased expression of CAPN1 protein] (PMID 26998625)
- Procaine inhibits the reaction [Paraoxon results in increased expression of CAPN2 protein] (PMID 26998625)
- Procaine inhibits the reaction [Paraoxon results in increased expression of and affects the activity of CASP12 protein] (PMID 26998625)
- Procaine inhibits the reaction [Paraoxon results in increased expression of CASP12 protein] (PMID 20079824)
- Procaine inhibits the reaction [Paraoxon results in increased expression of and affects the activity of CASP3 protein] (PMID 26998625)
- [Procaine co-treated with Paraoxon] results in increased expression of HSPA5 protein (PMID 26998625)

Effects on cell and tissue processes:
- Procaine inhibits the reaction [Paraoxon results in increased positive regulation of release of cytochrome c from mitochondria], in Cell Line, Tumor (PMID 26998625)
- KIT protein affects the reaction [Procaine affects regulation of vascular permeability], in Animal Structures, Leg (PMID 32061592)
- Procaine affects regulation of vascular permeability, in Animal Structures, Leg (PMID 32061592)
